Relations of Homo sapiens SERHL2 in Comparative Toxicogenomics Database, through Pathway Commons
Gene-to-gene relations here were derived automatically, often by joining two papers through a shared chemical. They need not mean that one gene acts on the other.

SERHL2 has its expression controlled by PPARA [PMID 19710929].
SERHL2 is affected by 2,3,7,8-tetrachlorodibenzodioxine [PMID 22574217]; S-(1,2-dichlorovinyl)-L-cysteine [PMID 35811015]; Zinc deficiency [PMID 18593933]; acrolein [PMID 32699268]; acrylamide [PMID 32763439]; alpha-pinene [PMID 32699268]; aristolochic acid A [PMID 33212167]; benzo[a]pyrene [PMID 27901495]; entinostat [PMID 27188386]; isotretinoin [PMID 20436886]; lipopolysaccharide [PMID 35811015]; nickel atom [PMID 24768652, 25583101]; ozone [PMID 32699268]; pirinixic acid [PMID 19710929]; sodium arsenite [PMID 28589171]; sunitinib [PMID 31533062]; valproic acid [PMID 24383497, 25979313, 26272509, 28001369, 29154799]; volatile organic compound [PMID 32699268].